EC 4.2.1.131: carotenoid 1,2-hydratase

Class: Lyases (EC 4.-.-.-) > Carbon-oxygen lyases (EC 4.2.-.-) > Hydro-lyases (EC 4.2.1.-)
Reaction catalysed:
- rhodopin = all-trans-lycopene + H2O
- 1,1'-dihydroxy-1,1',2,2'-tetrahydrolycopene = rhodopin + H2O
Rhea reactions: rhodopin = all-trans-lycopene + H2O (RHEA:31607); 1,1'-dihydroxy-1,1',2,2'-tetrahydrolycopene = rhodopin + H2O (RHEA:31611); 1,1'-dihydroxy-1,1',2,2'-tetrahydroneurosporene = 1-hydroxy-all-trans-1,2-dihydro-neurosporene + H2O (RHEA:54148); 1-hydroxy-all-trans-1,2-dihydro-neurosporene = all-trans-neurosporene + H2O (RHEA:54220)
Comments:
- In Rubrivivax gelatinosus and Thiocapsa roseopersicina both products are formed, whereas Rhodobacter capsulatus only gives 1-hydroxy-1,2-dihydrolycopene.
- Also acts on neurosporene giving 1-hydroxy-1,2-dihydroneurosporene with both organisms but 1,1'-dihydroxy-1,1',2,2'-tetrahydroneurosporene only with Rubrivivax gelatinosus.
Pathways recorded on its proteins:
- Carotenoid biosynthesis; spheroidene biosynthesis (3)

Swiss-Prot proteins (4 in 4 organisms):
- Cereibacter sphaeroides (strain ATCC 17023 / DSM 158 / JCM 6121 / CCUG 31486 / LMG 2827 / NBRC 12203 / NCIMB 8253 / ATH 2.4.1.) (Rhodobacter sphaeroides): crtC (Q01670)
- Rhodobacter capsulatus (strain ATCC BAA-309 / NBRC 16581 / SB1003): crtC (P17058)
- Rubrivivax gelatinosus (Rhodocyclus gelatinosus) (Rhodopseudomonas gelatinosa): crtC (P95619)
- Thiocapsa roseopersicina: crtC (Q7X3G5)
